RHEA:19573: ATP-polyphosphate phosphotransferase

Enzyme classification: EC 2.7.4.1, ATP-polyphosphate phosphotransferase
Equation: [phosphate](n) + ATP = [phosphate](n+1) + ADP
Left side:
- [phosphate](n): POLYMER:9859; formula HO(O3P)n, charge (-1)(-1)n; polymer of CHEBI:16838
- ATP [ATP(4−)]: CHEBI:30616; formula C10H12N5O13P3, charge -4; SMILES Nc1ncnc2c1ncn2[C@@H]1O[C@H](COP(=O)([O-])OP(=O)([O-])OP(=O)([O-])[O-])[C@@H](O)[C@H]1O
Right side:
- [phosphate](n+1): POLYMER:14280; formula HO(O3P)n+1, charge (-1)(-1)n+1; polymer of CHEBI:16838
- ADP [ADP(3−)]: CHEBI:456216; formula C10H12N5O10P2, charge -3; SMILES Nc1ncnc2c1ncn2[C@@H]1O[C@H](COP(=O)([O-])OP(=O)([O-])[O-])[C@@H](O)[C@H]1O
Status: approved, chemically balanced.
Gene Ontology function: GO:0008976 polyphosphate kinase activity
Cross-references: EcoCyc POLYPHOSPHATE-KINASE-RXN; MetaCyc POLYPHOSPHATE-KINASE-RXN; KEGG R02184

Enzymes curated in Swiss-Prot (106 proteins, 98 organisms):
- Agrobacterium fabrum (strain C58 / ATCC 33970) (Agrobacterium tumefaciens (strain C58)): Atu0418, ADP-polyphosphate phosphotransferase (A9CKA8; physiological direction right-to-left; experimental; PMID:19001261)
- Corynebacterium glutamicum (strain ATCC 13032 / DSM 20300 / JCM 1318 / BCRC 11384 / CCUG 27702 / LMG 3730 / NBRC 12168 / NCIMB 10025 / NRRL B-2784 / 534): ppk2B, Polyphosphate kinase PPK2B (Q8NM65; physiological direction left-to-right; experimental; PMID:17545325)
- Dictyostelium discoideum (Social amoeba): ppkA, Polyphosphate kinase (Q54BM7; physiological direction left-to-right; experimental; PMID:17940044)
- Erysipelotrichaceae bacterium: DHS57_05705, AMP/ADP-polyphosphate phosphotransferase (P0DY74; physiological direction right-to-left; experimental; PMID:39148801, PMID:40667417)
- Escherichia coli (strain K12): ppk, Polyphosphate kinase (P0A7B1; experimental; PMID:10660553, PMID:1331061, PMID:8962061)
- Meiothermus ruber (strain ATCC 35948 / DSM 1279 / VKM B-1258 / 21) (Thermus ruber): K649_10090, AMP/ADP-polyphosphate phosphotransferase (M9XB82; physiological direction right-to-left; experimental; PMID:24532069)
- Pseudomonas aeruginosa: ppk, Polyphosphate kinase (P0DP45; experimental; PMID:10224002)
- Pseudomonas aeruginosa (strain ATCC 15692 / DSM 22644 / CIP 104116 / JCM 14847 / LMG 12228 / 1C / PRS 101 / PAO1): ppk, Polyphosphate kinase (P0DP44; experimental; PMID:9734809); PA2428, ADP-polyphosphate phosphotransferase (Q9I154; physiological direction right-to-left; experimental; PMID:19001261); ppk2, GDP-polyphosphate phosphotransferase (Q9I6Z1; physiological direction right-to-left; experimental; PMID:12482933, PMID:12486232); ppx, Exopolyphosphatase (Q9ZN70; experimental; PMID:26576296)
- Rhizobium meliloti (strain 1021) (Ensifer meliloti) (Sinorhizobium meliloti): R00507, ADP-polyphosphate phosphotransferase 1 (Q92SA6; physiological direction right-to-left; experimental; PMID:19001261); RA0354, ADP-polyphosphate phosphotransferase 3 (Q92ZU4; physiological direction right-to-left; experimental; PMID:19001261); RA0092, ADP-polyphosphate phosphotransferase 2 (Q930V2; physiological direction right-to-left; experimental; PMID:19001261)
- Rhodopseudomonas palustris (strain ATCC BAA-98 / CGA009): RPA4569, ADP-polyphosphate phosphotransferase (Q6N140; physiological direction right-to-left; experimental; PMID:19001261)
- Ruegeria pomeroyi (strain ATCC 700808 / DSM 15171 / DSS-3) (Silicibacter pomeroyi): SPO1727, NDP-polyphosphate phosphotransferase 3 (Q5LSN8; experimental; PMID:24930102); ppk2, NDP-polyphosphate phosphotransferase 2 (Q5LU04; experimental; PMID:24930102); SPO0224, NDP-polyphosphate phosphotransferase 1 (Q5LX16; experimental; PMID:24930102)
- Saccharomyces cerevisiae (strain ATCC 204508 / S288c) (Baker's yeast): VTC4, Vacuolar transporter chaperone complex subunit 4 (P47075; physiological direction left-to-right; experimental; PMID:19390046, PMID:24114837)
- Trypanosoma brucei brucei (strain 927/4 GUTat10.1): vtc4, Vacuolar transporter chaperone complex subunit 4 (Q382V9; physiological direction left-to-right; experimental; PMID:24114837)
- Trypanosoma cruzi (strain CL Brener): Tc00.1047053511127.100, Vacuolar transporter chaperone complex subunit 4 (Q4E409; physiological direction left-to-right; experimental; PMID:24386955)
- Acidiphilium cryptum (strain JF-5): ppk, Polyphosphate kinase (A5G1J3; by sequence model)
- Acinetobacter baumannii: ppk, Polyphosphate kinase (Q9X4M8; by sequence model)
- Acinetobacter baumannii (strain AB307-0294): ppk, Polyphosphate kinase (B7GXW8; by sequence model)
- Acinetobacter baumannii (strain ATCC 17978 / DSM 105126 / CIP 53.77 / LMG 1025 / NCDC KC755 / 5377): ppk, Polyphosphate kinase (A3M3C8; by sequence model)
- Acinetobacter baumannii (strain AYE): ppk, Polyphosphate kinase (B0V9M3; by sequence model)
- Aphanizomenon baltica: ppk, Polyphosphate kinase (Q93AK9; by similarity)
- Azorhizobium caulinodans (strain ATCC 43989 / DSM 5975 / JCM 20966 / LMG 6465 / NBRC 14845 / NCIMB 13405 / ORS 571): ppk, Polyphosphate kinase (A8IMV5; by sequence model)
- Bacillus anthracis: ppk, Polyphosphate kinase (Q81MN9; by sequence model)
- Bacillus cereus (strain ATCC 14579 / DSM 31 / CCUG 7414 / JCM 2152 / NBRC 15305 / NCIMB 9373 / NCTC 2599 / NRRL B-3711): ppk, Polyphosphate kinase (Q819I5; by sequence model)
- Bartonella henselae (strain ATCC 49882 / DSM 28221 / CCUG 30454 / Houston 1) (Rochalimaea henselae): ppk, Polyphosphate kinase (Q6G327; by sequence model)
- Bradyrhizobium sp. (strain BTAi1 / ATCC BAA-1182): ppk, Polyphosphate kinase (A5EID1; by sequence model)
- Bradyrhizobium sp. (strain ORS 278): ppk, Polyphosphate kinase (A4YTA9; by sequence model)
- Burkholderia ambifaria (strain ATCC BAA-244 / DSM 16087 / CCUG 44356 / LMG 19182 / AMMD) (Burkholderia cepacia (strain AMMD)): ppk, Polyphosphate kinase (Q0BGI1; by sequence model)
- Burkholderia ambifaria (strain MC40-6): ppk, Polyphosphate kinase (B1YMX3; by sequence model)
- Burkholderia cenocepacia (strain HI2424): ppk, Polyphosphate kinase (A0K6D2; by sequence model)
- Burkholderia lata (strain ATCC 17760 / DSM 23089 / LMG 22485 / NCIMB 9086 / R18194 / 383): ppk, Polyphosphate kinase (Q39HM0; by sequence model)
- Burkholderia multivorans (strain ATCC 17616 / 249): ppk, Polyphosphate kinase (A9ACK7; by sequence model)
- Burkholderia orbicola (strain MC0-3): ppk, Polyphosphate kinase (B1JZG0; by sequence model)
- Burkholderia vietnamiensis (strain G4 / LMG 22486) (Burkholderia cepacia (strain R1808)): ppk, Polyphosphate kinase (A4JDB7; by sequence model)
- Campylobacter coli: ppk, Polyphosphate kinase (O32350; by sequence model)
- Campylobacter hominis (strain ATCC BAA-381 / DSM 21671 / CCUG 45161 / LMG 19568 / NCTC 13146 / CH001A): ppk, Polyphosphate kinase (A7I3Z5; by sequence model)
- Campylobacter jejuni (strain RM1221): ppk, Polyphosphate kinase (Q5HT53; by sequence model)
- Campylobacter jejuni subsp. doylei (strain ATCC BAA-1458 / RM4099 / 269.97): ppk, Polyphosphate kinase (A7H220; by sequence model)
- Campylobacter jejuni subsp. jejuni serotype O:2 (strain ATCC 700819 / NCTC 11168): ppk, Polyphosphate kinase (Q9PMU0; by sequence model)
- Campylobacter jejuni subsp. jejuni serotype O:23/36 (strain 81-176): ppk, Polyphosphate kinase (A1W0X7; by sequence model)
- Campylobacter jejuni subsp. jejuni serotype O:6 (strain 81116 / NCTC 11828): ppk, Polyphosphate kinase (A8FN39; by sequence model)
- Campylobacter lari (strain RM2100 / D67 / ATCC BAA-1060): ppk, Polyphosphate kinase (B9KCQ6; by sequence model)
- Chlorobaculum tepidum (strain ATCC 49652 / DSM 12025 / NBRC 103806 / TLS) (Chlorobium tepidum): ppk2, Polyphosphate kinase 2 (O68984; by sequence model); ppk1, Polyphosphate kinase 1 (P58991; by sequence model)
- Erythrobacter litoralis (strain HTCC2594): ppk, Polyphosphate kinase (Q2NC49; by sequence model)
- Escherichia coli O157:H7: ppk, Polyphosphate kinase (P0A7B2; by sequence model)
- Escherichia coli O6:H1 (strain CFT073 / ATCC 700928 / UPEC): ppk, Polyphosphate kinase (Q8FF70; by sequence model)
- Exiguobacterium artemiae (strain DSM 17290 / CCUG 55495 / CIP 109462 / JCM 13490 / 255-15) (Exiguobacterium sibiricum): ppk, Polyphosphate kinase (B1YL94; by sequence model)
- Exiguobacterium sp. (strain ATCC BAA-1283 / AT1b): ppk, Polyphosphate kinase (C4L3Y8; by sequence model)
- Halalkalibacterium halodurans (strain ATCC BAA-125 / DSM 18197 / FERM 7344 / JCM 9153 / C-125) (Bacillus halodurans): ppk, Polyphosphate kinase (Q9KD27; by sequence model)
- Helicobacter pylori (strain ATCC 700392 / 26695) (Campylobacter pylori): ppk, Polyphosphate kinase (O25654; by sequence model)
- Helicobacter pylori (strain J99 / ATCC 700824) (Campylobacter pylori J99): ppk, Polyphosphate kinase (Q9ZM10; by sequence model)
- Klebsiella pneumoniae: ppk, Polyphosphate kinase (Q07411; by sequence model)
- Lactiplantibacillus plantarum (strain ATCC BAA-793 / NCIMB 8826 / WCFS1) (Lactobacillus plantarum): ppk, Polyphosphate kinase (Q88YD2; by sequence model)
- Mycobacterium avium (strain 104): ppk, Polyphosphate kinase (A0QJB3; by sequence model)
- Mycobacterium bovis (strain ATCC BAA-935 / AF2122/97): ppk, Polyphosphate kinase (P65769; by sequence model)
- Mycobacterium bovis (strain BCG / Pasteur 1173P2): ppk, Polyphosphate kinase (A1KMX8; by sequence model)
- Mycobacterium bovis (strain BCG / Tokyo 172 / ATCC 35737 / TMC 1019): ppk, Polyphosphate kinase (C1AG99; by sequence model)
- Mycobacterium leprae (strain Br4923): ppk, Polyphosphate kinase (B8ZS08; by sequence model)
- Mycobacterium leprae (strain TN): ppk, Polyphosphate kinase (O33127; by sequence model)
- Mycobacterium marinum (strain ATCC BAA-535 / M): ppk, Polyphosphate kinase (B2HII5; by sequence model)
- Mycobacterium tuberculosis (strain ATCC 25177 / H37Ra): ppk, Polyphosphate kinase (A5U6Z5; by sequence model)
- Mycobacterium tuberculosis (strain ATCC 25618 / H37Rv): ppk, Polyphosphate kinase (P9WHV9; by sequence model)
- Mycobacterium tuberculosis (strain CDC 1551 / Oshkosh): ppk, Polyphosphate kinase (P9WHV8; by sequence model)
- Mycobacterium ulcerans (strain Agy99): ppk, Polyphosphate kinase (A0PQ00; by sequence model)
- Mycolicibacterium gilvum (strain PYR-GCK) (Mycobacterium gilvum (strain PYR-GCK)): ppk, Polyphosphate kinase (A4TE29; by sequence model)
- Mycolicibacterium paratuberculosis (strain ATCC BAA-968 / K-10) (Mycobacterium paratuberculosis): ppk, Polyphosphate kinase (Q73VJ1; by sequence model)
- Neisseria gonorrhoeae (strain ATCC 700825 / FA 1090): ppk, Polyphosphate kinase (Q5FAJ0; by sequence model)
- Neisseria meningitidis serogroup A / serotype 4A (strain DSM 15465 / Z2491): ppk, Polyphosphate kinase (Q9JW42; by sequence model)
- Neisseria meningitidis serogroup B (strain ATCC BAA-335 / MC58): ppk, Polyphosphate kinase (Q9JXS9; by sequence model)
- Neisseria meningitidis serogroup C (strain 053442): ppk, Polyphosphate kinase (A9M159; by sequence model)
- Nitrobacter winogradskyi (strain ATCC 25391 / DSM 10237 / CIP 104748 / NCIMB 11846 / Nb-255): ppk, Polyphosphate kinase (Q3SS86; by sequence model)
- Paraburkholderia phytofirmans (strain DSM 17436 / LMG 22146 / PsJN) (Burkholderia phytofirmans): ppk, Polyphosphate kinase (B2SZQ7; by sequence model)
- Parasynechococcus marenigrum (strain WH8102): ppk, Polyphosphate kinase (Q7U3D7; by sequence model)
- Prochlorococcus marinus (strain MIT 9313): ppk, Polyphosphate kinase (Q7V3U5; by sequence model)
- Prosthecochloris aestuarii (strain DSM 271 / SK 413): ppk, Polyphosphate kinase (B4S7P3; by sequence model)
- Pseudomonas putida (strain ATCC 47054 / DSM 6125 / CFBP 8728 / NCIMB 11950 / KT2440): ppk, Polyphosphate kinase (Q88CG4; by sequence model)
- Pseudomonas syringae pv. tomato (strain ATCC BAA-871 / DC3000): ppk, Polyphosphate kinase (Q87UP6; by sequence model)
- Rhodopirellula baltica (strain DSM 10527 / NCIMB 13988 / SH1): ppk, Polyphosphate kinase (Q7ULJ4; by sequence model)
- Rhodopseudomonas palustris (strain HaA2): ppk, Polyphosphate kinase (Q2IX63; by sequence model)
- Rhodopseudomonas palustris (strain TIE-1): ppk, Polyphosphate kinase (B3Q9Q6; by sequence model)
- Salmonella typhi: ppk, Polyphosphate kinase (Q8Z4R0; by sequence model)
- Salmonella typhimurium (strain LT2 / SGSC1412 / ATCC 700720): ppk, Polyphosphate kinase (O86090; by sequence model)
- Schizosaccharomyces pombe (strain 972 / ATCC 24843) (Fission yeast): vtc4, Vacuolar transporter chaperone complex subunit 4 (P78810; physiological direction left-to-right; by similarity)
- Staphylococcus epidermidis (strain ATCC 12228 / FDA PCI 1200): ppk, Polyphosphate kinase (Q8CR71; by sequence model)
- Staphylococcus epidermidis (strain ATCC 35984 / DSM 28319 / BCRC 17069 / CCUG 31568 / BM 3577 / RP62A): ppk, Polyphosphate kinase (Q5HLE0; by sequence model)
- Staphylococcus haemolyticus (strain JCSC1435): ppk, Polyphosphate kinase (Q4L8X9; by sequence model)
- Staphylococcus saprophyticus subsp. saprophyticus (strain ATCC 15305 / DSM 20229 / NCIMB 8711 / NCTC 7292 / S-41): ppk, Polyphosphate kinase (Q4A040; by sequence model)
- Streptomyces coelicolor (strain ATCC BAA-471 / A3(2) / M145): ppk, Polyphosphate kinase (Q9KZV6; by sequence model)
- Streptomyces griseus: ppk, Polyphosphate kinase (Q9EUS8; by sequence model)
- Synechocystis sp. (strain ATCC 27184 / PCC 6803 / Kazusa): ppk, Polyphosphate kinase (Q55898; by sequence model)
- Thermosynechococcus vestitus (strain NIES-2133 / IAM M-273 / BP-1): ppk, Polyphosphate kinase (Q8DMA8; by sequence model)
- Vibrio cholerae serotype O1 (strain ATCC 39315 / El Tor Inaba N16961): ppk, Polyphosphate kinase (Q9KU07; by sequence model)
- Vibrio parahaemolyticus serotype O3:K6 (strain RIMD 2210633): ppk, Polyphosphate kinase (Q87S51; by sequence model)
- Vibrio vulnificus (strain CMCP6): ppk, Polyphosphate kinase (Q8DEW2; by sequence model)
- Vibrio vulnificus (strain YJ016): ppk, Polyphosphate kinase (Q7MNJ0; by sequence model)
- Xanthobacter versatilis: ppk, Polyphosphate kinase (A7IK14; by sequence model)
- Xylella fastidiosa (strain 9a5c): ppk, Polyphosphate kinase (Q9PAC7; by sequence model)
- Xylella fastidiosa (strain Temecula1 / ATCC 700964): ppk, Polyphosphate kinase (Q87A63; by sequence model)
- Yersinia pestis: ppk, Polyphosphate kinase (Q8ZCX2; by sequence model)

Literature: PMID:17545325, PMID:10224002, PMID:26576296, PMID:19001261, PMID:24532069, PMID:12482933, PMID:1331061, PMID:9734809, PMID:24930102, PMID:10660553, PMID:12486232, PMID:8962061
